MNXR131943: reaction in the MetaNetX namespace

Reaction: (R)-lipoamide + 2 glutathione = (R)-dihydrolipoamide + glutathione disulfide
Mass and charge balanced.
Compounds:
- (R)-lipoamide (MNXM1024; chebi:83094), C8H15NOS2, charge 0, SMILES NC(=O)CCCC[C@@H]1CCSS1
- glutathione (MNXM490899; chebi:57925), C10H16N3O6S, charge -1, SMILES [NH3+][C@@H](CCC(=O)N[C@@H](CS)C(=O)NCC(=O)[O-])C(=O)[O-]
- (R)-dihydrolipoamide (MNXM1277; chebi:43711), C8H17NOS2, charge 0, SMILES NC(=O)CCCC[C@@H](S)CCS
- glutathione disulfide (MNXM1371191; chebi:58297), C20H30N6O12S2, charge -2, SMILES [NH3+][C@@H](CCC(=O)N[C@@H](CSSC[C@H](NC(=O)CC[C@H]([NH3+])C(=O)[O-])C(=O)NCC(=O)[O-])C(=O)NCC(=O)[O-])C(=O)[O-]

The same reaction in each source database:
- SABIO-RK 13320: Dihydrolipoamide + Oxidized glutathione = Lipoamide + 2 Reduced glutathione
